A biochemical reaction

Equation
2 S-Adenosyl-L-methionine + dTDP-3-amino-2,3,6-trideoxy-4-keto-D-glucose <=> 2 S-Adenosyl-L-homocysteine + dTDP-3-N,N-dimethylamino-2,3,6-trideoxy-4-keto-D-glucose

Compounds
S-Adenosyl-L-methionine (C00019, C15H22N6O5S)
S-Adenosyl-L-homocysteine (C00021, C14H20N6O5S)
dTDP-3-amino-2,3,6-trideoxy-4-keto-D-glucose (C12318, C16H25N3O13P2)
dTDP-3-N,N-dimethylamino-2,3,6-trideoxy-4-keto-D-glucose (C21073, C18H29N3O13P2)

Substrate-product pairs
S-Adenosyl-L-methionine / S-Adenosyl-L-homocysteine (RC00003)
dTDP-3-amino-2,3,6-trideoxy-4-keto-D-glucose / dTDP-3-N,N-dimethylamino-2,3,6-trideoxy-4-keto-D-glucose (RC01515)

Pathways
Polyketide sugar unit biosynthesis (map00523)
Metabolic pathways (map01100)
Biosynthesis of secondary metabolites (map01110)
Biosynthesis of nucleotide sugars (map01250)

Modules
dTDP-L-megosamine biosynthesis (M00800)

Name of this reaction: S-adenosyl-L-methionine:dTDP-3-amino-2,3,6-trideoxy-4-keto-D-glucose 3-N,N-dimethyltransferase
KEGG reaction R11045

Enzymes
(EC 2.1.1.-)

Orthologs
dTDP-3-amino-2,3,6-trideoxy-4-keto-D-glucose/dTDP-3-amino-3,4,6-trideoxy-alpha-D-glucopyranose N,N-dimethyltransferase (megDIII, K13326)
